leucine-derived hydroxynitrile glucoside biosynthesis (MetaCyc pathway; reactions matched in BKMS-react)

- no enzyme assigned: isovaleronitrile + reduced [NADPH-hemoprotein reductase] + dioxygen = (R)-2-hydroxy-3-methybutanenitrile + oxidized [NADPH-hemoprotein reductase] + H2O
   note: natural substrates, generic, protein
   ids: MetaCyc RXN-20856
- no enzyme assigned: isovaleronitrile + reduced [NADPH-hemoprotein reductase] + dioxygen = 3-hydroxy-3-methylbutanenitrile + oxidized [NADPH-hemoprotein reductase] + H2O
   note: natural substrates, generic, protein
   ids: MetaCyc RXN-20858
- no enzyme assigned: 3-methyl-2-butenenitrile + reduced [NADPH-hemoprotein reductase] + dioxygen = (Z)-4-hydroxy-3-methylbut-2-enenitrile + oxidized [NADPH-hemoprotein reductase] + H2O
   note: natural substrates, generic, protein
   ids: MetaCyc RXN-20860
- no enzyme assigned: isovaleronitrile + reduced [NADPH-hemoprotein reductase] + dioxygen = (S)-4-hydroxy-3-methylbutanenitrile + oxidized [NADPH-hemoprotein reductase] + H2O
   note: natural substrates, generic, protein
   ids: MetaCyc RXN-20862
- no enzyme assigned: (Z)-4-hydroxy-3-methylbut-2-enenitrile + reduced [NADPH-hemoprotein reductase] + dioxygen = 4-hydroxy-3-(hydroxymethyl)-2-butenenitrile + oxidized [NADPH-hemoprotein reductase] + H2O
   note: natural substrates, generic, protein
   ids: MetaCyc RXN-20865
- no enzyme assigned: L-leucine + dioxygen + reduced [NADPH-hemoprotein reductase] = N-hydroxy-L-leucine + oxidized [NADPH-hemoprotein reductase] + H+ + H2O
   note: natural substrates, generic, protein
   ids: MetaCyc RXN-20907
- no enzyme assigned: N-hydroxy-L-leucine + dioxygen + reduced [NADPH-hemoprotein reductase] = N,N-dihydroxy-L-leucine + oxidized [NADPH-hemoprotein reductase] + H2O
   note: natural substrates, generic, protein
   ids: MetaCyc RXN-20908
-  (EC 2.4.1.M50): UDP-alpha-D-glucose + (R)-2-hydroxy-3-methybutanenitrile = epiheterodendrin + UDP + H+
   note: natural substrates
   ids: MetaCyc RXN-20857
-  (EC 2.4.1.M51): UDP-alpha-D-glucose + (Z)-4-hydroxy-3-methylbut-2-enenitrile = osmaronin + UDP + H+
   note: natural substrates
   ids: MetaCyc RXN-20861
-  (EC 2.4.1.M52): UDP-alpha-D-glucose + (S)-4-hydroxy-3-methylbutanenitrile = dihydroosmaronin + UDP + H+
   note: natural substrates
   ids: MetaCyc RXN-20863
-  (EC 2.4.1.M53): UDP-alpha-D-glucose + 3-hydroxy-3-methylbutanenitrile = epidermin + UDP + H+
   note: natural substrates
   ids: MetaCyc RXN-20864
-  (EC 2.4.1): UDP-alpha-D-glucose + 4-hydroxy-3-(hydroxymethyl)-2-butenenitrile = sutherlandin + UDP + H+
   note: natural substrates
   ids: MetaCyc RXN-20866
- no enzyme assigned: 3-hydroxy-3-methylbutanenitrile = 3-methyl-2-butenenitrile + H2O
   note: natural substrates
   ids: MetaCyc RXN-20859
- no enzyme assigned: N,N-dihydroxy-L-leucine + H+ = (E)-3-methylbutanal oxime + CO2 + H2O
   note: natural substrates
   ids: MetaCyc RXN-20909
- no enzyme assigned: (E)-3-methylbutanal oxime = (Z)-3-methylbutanal oxime
   note: natural substrates
   ids: MetaCyc RXN-20854
- no enzyme assigned: (Z)-3-methylbutanal oxime = isovaleronitrile + H2O
   note: natural substrates
   ids: MetaCyc RXN-20855
Gene names in square brackets are Swiss-Prot proteins with that EC number.